Organism: Prochlorococcus marinus (strain AS9601)

Sub-pathway: AMP from IMP
Step 1 of 2: Adenylosuccinate synthetase, gene purA (A9601_05631), UniProt A2BPY8, EC 6.3.4.4
  IMP + L-aspartate + GTP = N(6)-(1,2-dicarboxyethyl)-AMP + GDP + phosphate + 2 H(+) [RHEA:15753]
  Cofactors: Mg(2+)
  Location: Cytoplasm
  Function: Plays an important role in the de novo pathway of purine nucleotide biosynthesis. Catalyzes the first committed step in the biosynthesis of AMP from IMP.
  Evidence for the pathway: by sequence model

Pathway: AMP biosynthesis via de novo pathway (purine metabolism) in Prochlorococcus marinus (strain AS9601).
